BBOX1 (Homo sapiens): relations recorded in HumanCyc
The pairs below are inferred automatically from reactions and complexes. Any citations are for those, not for the pair itself.

BBOX1 catalyses a step that follows the step catalysed by ABAT [PMID 9753662]; D2HGDH [PMID 9753662, 15070399]; GOT1 [PMID 2225456, 3346220, 6930651, 7113743, 7460273, 9753662 and 2 more]; GOT1L1 [PMID 9753662]; GPT [PMID 1931970, 6497835, 9119391, 9753662, 9866202, 11863375 and 2 more]; GPT2 [PMID 9753662, 9866202, 11863375, 16489927]; IDH1 [PMID 319948, 894284, 3003502, 4436326, 5114531, 6497835 and 5 more]; IDH2 [PMID 11969, 319948, 894284, 3003502, 4436326, 5114531 and 1 more]; L2HGDH [PMID 9753662]; PSAT1 [PMID 6497835, 9753662, 12633500, 20599753].
BBOX1 catalyses a step that precedes the step catalysed by CPT1A [PMID 44, 1988962, 3955080, 7551818, 7977144, 8214594 and 31 more]; CPT1B [PMID 44, 1988962, 3955080, 7551818, 7977144, 8214594 and 32 more]; CPT1C [PMID 44, 1988962, 3955080, 7551818, 7977144, 8214594 and 31 more]; CPT2 [PMID 44, 1528846, 1988962, 3955080, 7551818, 7977144 and 32 more]; CRAT [PMID 9753662, 12526798]; CROT [PMID 9753662, 10486279].